ERCC6 (Homo sapiens): relations recorded in PhosphoSitePlus

ERCC6 has its phosphorylation controlled by ABL1 [PMID 17626041]; CDK1 [PMID 34871413].